Salbostatin
KEGG compound C17698

## Properties
  Formula: C13H23NO8
  Exact mass: 321.1424
  Mol weight: 321.32

## Reactions
  Salbostatin 6'-phosphate + H2O <=> Salbostatin + Orthophosphate (R11251, EC 3.1.3.-)

## Pathways
  Acarbose and validamycin biosynthesis (map00525)
  Biosynthesis of secondary metabolites (map01110)

## Cross-references
  PubChem: 315431298
